Spermidine biosynthesis in Thermococcus kodakarensis (strain ATCC BAA-918 / JCM 12380 / KOD1) (Pyrococcus kodakaraensis (strain KOD1))

Class: Amine and polyamine biosynthesis

Member: N(1)-aminopropylagmatine ureohydrolase, gene TK0882, UniProt Q5JI38, EC 3.5.3.24, 3.5.3.11
  N(1)-(3-aminopropyl)agmatine + H2O = urea + spermidine [RHEA:35827] PMID:20675472
  agmatine + H2O = urea + putrescine [RHEA:13929] PMID:20675472
  Cofactors: Mn(2+)
  Location: Cytoplasm
  Function: Involved in the biosynthesis of polyamines which are thought to support the growth of thermophilic microorganisms under high-temperature conditions. It seems that long-chain and branched-chain of polyamines effectively stabilize DNA and RNA, respectively. Catalyzes the decarboxylation of N1-(3-aminopropyl)agmatine to yield spermidine and urea. It can also use agmatine to yield putrescine.

Sub-pathway: spermidine from putrescine
Step 1 of 1: Polyamine aminopropyltransferase, gene speE (TK0147), UniProt Q5JFG9, EC 2.5.1.104, 2.5.1.-, 2.5.1.16
  S-adenosyl 3-(methylsulfanyl)propylamine + agmatine = N(1)-(3-aminopropyl)agmatine + S-methyl-5'-thioadenosine + H(+) [RHEA:36487] PMID:20675472
  S-adenosyl 3-(methylsulfanyl)propylamine + putrescine = S-methyl-5'-thioadenosine + spermidine + H(+) [RHEA:12721] PMID:20675472
  cadaverine + S-adenosyl 3-(methylsulfanyl)propylamine = aminopropylcadaverine + S-methyl-5'-thioadenosine + H(+) [RHEA:33387] PMID:20675472
  Location: Cytoplasm
  Function: Involved in the biosynthesis of polyamines which are thought to support the growth of thermophilic microorganisms under high-temperature conditions. It seems that long-chain and branched-chain of polyamines effectively stabilize DNA and RNA, respectively. Catalyzes the irreversible transfer of a propylamine group from the amino donor S-adenosylmethioninamine (decarboxy-AdoMet) to agmatine to yield N1-aminopropylagmatine. It can also use cadaverine (1,5-diaminopentane) and putrescine (1,4-diaminobutane) as substrate with a lower activity than that of agmatine. The reaction involves a nucleophilic attack on the C-3 methylene of the propylamine moiety adjacent to the positively charged sulfur of decarboxy-AdoMet.
  Evidence for the pathway: by sequence model
